Curated chemical-gene interactions, Comparative Toxicogenomics Database
Organism: Mus musculus

The compound results in increased expression of mRNA:
- Abca1, Akap17b, Akap9, Ammecr1l, Anp32a, Arid2, Brd4, Cbx3, Ccnd2, Cd47, Cirbp, Clcn3, Ddx3x, Ddx6, Dsc2, Glg1, Glul, Htra1, Igf1r, Itpr2, Map3k1, Naa15, Ndrg1, Nrip1, Peg3, Pou2f1, Ppm1b, Ppp3ca, Rbm39, Rbmx, Satb1, Sc5d, Schip1, Sdc4, Sema4b, Sf3b1, Sfmbt2, Shox2, Smarcc1, Stx3, Styx, Tia1, Cdc50b, Trim25, Wnk1, Zfp322a, Zfp617 (PMID 19274763)

The compound results in decreased expression of mRNA:
- Mab21l2, Mt1 (PMID 19274763)

Effects on cell and tissue processes:
- the compound affects regulation of gastrulation, in Embryoid Bodies, Embryonal Carcinoma Stem Cells (PMID 28184906)
- the compound results in increased vasodilation, in Prosencephalon (PMID 26838043)
- EPHX1 protein mutant form inhibits the reaction [the compound results in increased vasodilation], in Prosencephalon (PMID 26838043)

Compound: Acetazolamide (MeSH D000086)
